Ankrd22 mouse PMID:34217895
Organism: Mus musculus
Type: Gene Ontology causal activity model
Gene products: Ankrd22, Il1a, Tnf

Activities in causal order:
1. activity of Ankrd22 [PMID 34217895]
   is causally upstream of or within step 2 (cell population proliferation) [PMID 34217895]
2. cell population proliferation
   occurs in: intestine [PMID 34217895]; progenitor cell [PMID 34217895]
   Lgr5þ gastric epithelial progenitor cells
3. activity of Ankrd22 [PMID 34217895]
   is causally upstream of or within step 4 (leukocyte migration) [PMID 34217895]
4. leukocyte migration
   occurs in: intestine [PMID 34217895]
   part of: response to wounding [PMID 34217895]
5. activity of Ankrd22 [PMID 34217895]
   is causally upstream of or within step 6 (calcium ion import) [PMID 34217895]
6. calcium ion import
   occurs in: mitochondrion [PMID 34217895]
7. activity of Ankrd22 [PMID 34217895]
   is causally upstream of or within step 8 (cytokine production) [PMID 34217895]
8. cytokine production
   input: Tnf [PMID 34217895]; Il1a [PMID 34217895]
   occurs in: macrophage [PMID 34217895]
9. activity of Ankrd22 [PMID 34217895]
   is causally upstream of or within immune response [PMID 34217895]
10. activity of Ankrd22 [PMID 34217895]
   is causally upstream of or within response to wounding [PMID 34217895]